Reaction: O2 + Phenylpyruvate <-> CO2 + 2-Hydroxyphenylacetate (SABIO-RK)

Mus musculus: 4-hydroxyphenylpyruvate dioxygenase (EC 1.13.11.27), Hpd (P49429). Source: Assay, properties and tissue distribution of p-hydroxyphenylpyruvate hydroxylase (PMID 4627454).
  - Phenylpyruvate + O2 => 2-Hydroxyphenylacetate + CO2; tissue liver; rate law Michaelis-Menten; pH 7.3, 37 °C; Km(Phenylpyruvate) 6e-05 M